MNXR163922: glutathionyl-hydroquinone reductase

Reaction: glutathione disulfide + H(+) + 2,3,6-trichlorohydroquinone = glutathione + 2,3,5-trichloro-6-(glutathion-S-yl)-hydroquinone
Mass and charge balanced.
EC numbers: 1.8.5.7 (glutathionyl-hydroquinone reductase)

The same reaction in each source database:
- MetaCyc RXN-18406: 2,3,5-trichloro-6-(glutathion-S-yl)-hydroquinone + glutathione => 2,3,6-trichlorohydroquinone + glutathione disulfide + H+
